Pathway figure: Development and characterization of efficient xylose utilization strains of Zymomonas mobilis
Paper: Development and characterization of efficient xylose utilization strains of Zymomonas mobilis. Jiyun Lou, et al. Biotechnol Biofuels. 2021;14:231. PMC8645129, F8
Text mining of the figure suggests these Homo sapiens genes: MAF, RP1, REST

Caption: The potential mechanism contributing to the efficient xylose utilization of the adapted strain 8b-S38. Three mutations identified in strain 8b-S38 compared with the parental strain 8b (a); up-regulation of central carbon metabolism and down-regulation of xylitol production leading to more xylose metabolized via xylose isomerase (XI) pathway (b); up-regulation of protein and DNA repair system to deal with the damage caused by xylose stress (c); the phage shock protein response triggered to prevent proton leakage thus to maintain the proton-motive force (PMF) and membrane permeability (d); up-regulation of the protein synthesis process contributing to the cell growth (e); differentially expressed genes related to several transcriptional regulators (f). The red up or blue down arrow beside the enzyme represents up-regulation and down-regulation, respectively. The details of gene expression are shown in the Additional file : Table S8
